territrem C
Rattus norvegicus, Comparative Toxicogenomics Database, MeSH C040403

Interactions in context:
- CYP3A2 protein affects the metabolism of territrem C (PMID 15799453)
- CYP3A23-3A1 protein affects the metabolism of territrem C (PMID 15799453)
